Regulated entity: GCK
Type: protein
Organism: Homo sapiens
Identifier: P35557
Protein name: Hexokinase-4

Curated causal relations that act on it:
- PDX1 (Pancreas/duodenum homeobox protein 1) increases the expression of GCK by transcriptional regulation (indirect).
  Evidence (PMID 8866550; Homo sapiens): The glycolytic enzyme glucokinase plays a primary role in the glucose-responsive secretion of insulin, and defects of this enzyme can cause NIDDM. As a step toward understanding the molecular basis of glucokinase (GK) gene regulation, we assessed the structure and regulation of the human GK gene beta-cell-type promoter. The results of reporter gene analyses using HIT-T15 cells revealed that the gene promoter was comprised of multiple cis-acting elements, including two primarily important cis-motifs: a palindrome structure, hPal-1, and the insulin gene cis-motif A element-like hUPE3. While both elements were bound specifically by nuclear proteins, it was the homeodomain-containing transcription factor insulin promoter factor 1 (IPF1)/STF-1/PDX-1 that bound to the hUPE3 site: IPF1, when expressed in CHO-K1 cells, became bound to the hUPE3 site and activated transcription.
- USF1 (Upstream stimulatory factor 1) increases the expression of GCK by transcriptional regulation (indirect).
  Evidence (PMID 9677331; Homo sapiens): Cotransfection of an expression plasmid encoding USF1 into HepG2 hepatoma cells resulted in the activation of the glucokinase promoter, dependent on the integrity of the P2 element